Enzyme: Transferred to 1.14.15.31
EC 1.14.99.49
Class: Oxidoreductases > Acting on paired donors, with incorporation or reduction of molecular oxygen > Miscellaneous

Comment:
- Transferred entry: 2-hydroxy-5-methyl-1-naphthoate 7-hydroxylase. Now EC 1.14.15.31, 2-hydroxy-5-methyl-1-naphthoate 7-hydroxylase

History:
- EC 1.14.99.49 created 2014, deleted 2018
